CLEC6A
Type: protein
Organism: Homo sapiens
Identifier: Q6EIG7
Protein name: C-type lectin domain family 6 member A

Curated causal relations that act on it:
CBLB (E3 ubiquitin-protein ligase CBL-B) destabilizes CLEC6A by ubiquitination.
  Evidence (PMID 27432944; Homo sapiens): Furthermore, we found that Cbl-b, an E3 ubiquitin ligase, mediates the ubiquitination and degradation of the activated Dectin-2 and Dectin-3 to negatively regulate CLR mediated innate immune responses against fungal infections.